Organism: Rattus norvegicus
Source: PhosphoSitePlus regulatory sites

Modified sites with a known effect (1):
- S245 phosphorylation: CVSGPSMsERTSPGT | function: intracellular localization | PMID 16045493

Protein: Nacc1 (nucleus accumbens associated 1)
Protein type: Transcription factor
UniProt: O35260
